MNXR106660: L-tyrosine:L-arginine ligase (AMP-forming)

Reaction: diphosphate (MNXM11) + H(+) (MNXM1) + L-tyrosyl-L-arginine (MNXM4649) + AMP (MNXM728294) = ATP (MNXM3) + L-arginine (MNXM739527) + L-tyrosine (MNXM76)
Mass and charge balanced.
Compounds:
- diphosphate (MNXM11; chebi:33019), HO7P2, charge -3, SMILES [H]OP(=O)([O-])OP(=O)([O-])[O-]
- H(+) (MNXM1; mnx:PROTON), H, charge 1, SMILES [H+]
- L-tyrosyl-L-arginine (MNXM4649; chebi:58184), C15H24N5O4, charge 1, SMILES NC(=[NH2+])NCCC[C@H](NC(=O)[C@@H]([NH3+])CC1=CC=C(O)C=C1)C(=O)[O-]
- AMP (MNXM728294; chebi:456215), C10H12N5O7P, charge -2, SMILES NC1=NC=NC2=C1N=CN2[C@@H]1O[C@H](COP(=O)([O-])[O-])[C@@H](O)[C@H]1O
- ATP (MNXM3; chebi:30616), C10H12N5O13P3, charge -4, SMILES NC1=NC=NC2=C1N=CN2[C@@H]1O[C@H](COP(=O)([O-])OP(=O)([O-])OP(=O)([O-])[O-])[C@@H](O)[C@H]1O
- L-arginine (MNXM739527; chebi:32682), C6H15N4O2, charge 1, SMILES NC(=[NH2+])NCCC[C@H]([NH3+])C(=O)[O-]
- L-tyrosine (MNXM76; chebi:58315), C9H11NO3, charge 0, SMILES [NH3+][C@@H](CC1=CC=C(O)C=C1)C(=O)[O-]
EC numbers: 6.3.2.24 (tyrosine--arginine ligase)

The same reaction in each source database:
- KEGG R00735 (L-tyrosine:L-arginine ligase (AMP-forming)): ATP + L-Tyrosine + L-Arginine <=> AMP + Diphosphate + Kyotorphin
- MetaCyc TYROSINE--ARGININE-LIGASE-RXN: L-tyrosine + L-arginine + ATP => H+ + L-tyrosyl-L-arginine + diphosphate + AMP
- Rhea 15345: L-tyrosine + L-arginine + ATP = L-tyrosyl-L-arginine + AMP + diphosphate + H(+)
- SABIO-RK 1098: ATP + L-Arginine + L-Tyrosine = Diphosphate + AMP + Kyotorphin
- ModelSEED rxn00528 (L-Tyrosine:L-arginine ligase (AMP-forming); L-tyrosine:L-arginine ligase (AMP-forming); R00735; kyotorphin synthase; kyotorphin synthetase; kyotorphin-synthesizing enzyme; tyrosine-arginine ligase; tyrosyl-arginine synthase): ATP + L-Arginine + L-Tyrosine = PPi + AMP + 2 H+ + Kyotorphin
